Pathway figure: Upstream regulation factors of NELL2 and the downstream factors regulated by NELL2
Paper: Deciphering the functions of NELL2 in tumorigenesis and beyond. Bingbing Li, et al. Front Immunol. 2026 Apr 01;17(NA). PMC13079566, F3
Possible Homo sapiens genes, matched automatically to the figure's text: E2F1, PAX7, RAD52, HNF4A, EZH2, ROS1, NELL2, ANO5, OVCH2

Caption: The upstream regulation factors of NELL2 and the downstream factors regulated by NELL2. The transcription of NELL2 is activated by factors including E2F1, HNF4α, retinoic acid and estrogen receptor complexes (E2 with ERα/ERβ), while its expression or stability is negatively regulated by ANO5, IRF-3017A and miR-22. NELL2 functions by extending telomeres via activation of the ALT pathway, suppressing interferon signaling and p21 expression, initiating sperm maturation via the lumicrin signaling pathway, promoting hippocampal neuronal axon growth and morphogenesis, inhibiting endoplasmic reticulum stress-induced apoptosis, and blocking cancer metastasis while inducing ferroptosis by inhibiting the Notch pathway
